Pathway: isopentenyl diphosphate biosynthesis via DXP pathway
Organism: Corynebacterium glutamicum (strain R)

Class: Isoprenoid biosynthesis

Sub-pathway: isopentenyl diphosphate from 1-deoxy-D-xylulose 5-phosphate
Step 1 of 6: 1-deoxy-D-xylulose 5-phosphate reductoisomerase, gene dxr (cgR_1844), UniProt A4QF22, EC 1.1.1.267
  1-deoxy-D-xylulose 5-phosphate + NADPH + H(+) => 2-C-methyl-D-erythritol 4-phosphate + NADP(+) [RHEA:13717]
  Cofactors: Mg(2+), Mn(2+)
  Evidence for the pathway: by sequence model
Step 2 of 6: 2-C-methyl-D-erythritol 4-phosphate cytidylyltransferase, gene ispD (cgR_2564), UniProt A4QH60, EC 2.7.7.60
  2-C-methyl-D-erythritol 4-phosphate + CTP + H(+) = 4-CDP-2-C-methyl-D-erythritol + diphosphate [RHEA:13429]
  Evidence for the pathway: by sequence model
Step 3 of 6: 4-diphosphocytidyl-2-C-methyl-D-erythritol kinase, gene ispE (cgR_1012), UniProt A4QCP1, EC 2.7.1.148
  4-CDP-2-C-methyl-D-erythritol + ATP = 4-CDP-2-C-methyl-D-erythritol 2-phosphate + ADP + H(+) [RHEA:18437]
  Function: Catalyzes the phosphorylation of the position 2 hydroxy group of 4-diphosphocytidyl-2C-methyl-D-erythritol.
  Evidence for the pathway: by sequence model
Step 4 of 6: 2-C-methyl-D-erythritol 2,4-cyclodiphosphate synthase, gene ispF (cgR_2563), UniProt A4QH59, EC 4.6.1.12
  4-CDP-2-C-methyl-D-erythritol 2-phosphate = 2-C-methyl-D-erythritol 2,4-cyclic diphosphate + CMP [RHEA:23864]
  Cofactors: a divalent metal cation
  Function: Involved in the biosynthesis of isopentenyl diphosphate (IPP) and dimethylallyl diphosphate (DMAPP), two major building blocks of isoprenoid compounds. Catalyzes the conversion of 4-diphosphocytidyl-2-C-methyl-D-erythritol 2-phosphate (CDP-ME2P) to 2-C-methyl-D-erythritol 2,4-cyclodiphosphate (ME-CPP) with a corresponding release of cytidine 5-monophosphate (CMP).
  Evidence for the pathway: by sequence model
Step 6 of 6: 4-hydroxy-3-methylbut-2-enyl diphosphate reductase, gene ispH (cgR_1109), UniProt A4QCY9, EC 1.17.7.4
  isopentenyl diphosphate + 2 oxidized [2Fe-2S]-[ferredoxin] + H2O = (2E)-4-hydroxy-3-methylbut-2-enyl diphosphate + 2 reduced [2Fe-2S]-[ferredoxin] + 2 H(+) [RHEA:24488]
  dimethylallyl diphosphate + 2 oxidized [2Fe-2S]-[ferredoxin] + H2O = (2E)-4-hydroxy-3-methylbut-2-enyl diphosphate + 2 reduced [2Fe-2S]-[ferredoxin] + 2 H(+) [RHEA:24825]
  Cofactors: [4Fe-4S] cluster
  Function: Catalyzes the conversion of 1-hydroxy-2-methyl-2-(E)-butenyl 4-diphosphate (HMBPP) into a mixture of isopentenyl diphosphate (IPP) and dimethylallyl diphosphate (DMAPP). Acts in the terminal step of the DOXP/MEP pathway for isoprenoid precursor biosynthesis.
  Evidence for the pathway: by sequence model
